Reaction: 9 NADH (MNXM10) + 10 acetyl-CoA (MNXM1104266) + 4 FADH2 (MNXM1105762) + 17 H(+) (MNXM1) = (5Z,8Z,11Z,14Z,17Z)-eicosapentaenoyl-CoA (MNXM1105681) + 4 FAD (MNXM1364149) + 9 CoA (MNXM727276) + 9 NAD(+) (MNXM8) + 9 H2O (WATER)
Mass and charge balanced.
Compounds:
- NADH (MNXM10; chebi:57945), C21H27N7O14P2, charge -2, SMILES NC(=O)C1=CN([C@@H]2O[C@H](COP(=O)([O-])OP(=O)([O-])OC[C@H]3O[C@@H](N4C=NC5=C4N=CN=C5N)[C@H](O)[C@@H]3O)[C@@H](O)[C@H]2O)C=CC1
- acetyl-CoA (MNXM1104266; chebi:57288), C23H34N7O17P3S, charge -4, SMILES CC(=O)SCCNC(=O)CCNC(=O)[C@H](O)C(C)(C)COP(=O)([O-])OP(=O)([O-])OC[C@H]1O[C@@H](N2C=NC3=C2N=CN=C3N)[C@H](O)[C@@H]1OP(=O)([O-])[O-]
- FADH2 (MNXM1105762; chebi:58307), C27H33N9O15P2, charge -2, SMILES CC1=CC2=C(C=C1C)N(C[C@H](O)[C@H](O)[C@H](O)COP(=O)([O-])OP(=O)([O-])OC[C@H]1O[C@@H](N3C=NC4=C3N=CN=C4N)[C@H](O)[C@@H]1O)C1=C(N2)C(=O)NC(=O)N1
- H(+) (MNXM1; mnx:PROTON), H, charge 1, SMILES [H+]
- (5Z,8Z,11Z,14Z,17Z)-eicosapentaenoyl-CoA (MNXM1105681; chebi:73862), C41H60N7O17P3S, charge -4, SMILES CC/C=C\C/C=C\C/C=C\C/C=C\C/C=C\CCCC(=O)SCCNC(=O)CCNC(=O)[C@H](O)C(C)(C)COP(=O)([O-])OP(=O)([O-])OC[C@H]1O[C@@H](N2C=NC3=C2N=CN=C3N)[C@H](O)[C@@H]1OP(=O)([O-])[O-]
- FAD (MNXM1364149; chebi:57692), C27H33N9O15P2, charge 0, SMILES CC1=CC2=C(C=C1C)N(C[C@H](O)[C@H](O)[C@H](O)COP(=O)(O)OP(=O)(O)OC[C@H]1O[C@@H](N3C=NC4=C3N=CN=C4N)[C@H](O)[C@@H]1O)C1=NC(=O)NC(=O)C1=N2
- CoA (MNXM727276; chebi:57287), C21H32N7O16P3S, charge -4, SMILES CC(C)(COP(=O)([O-])OP(=O)([O-])OC[C@H]1O[C@@H](N2C=NC3=C2N=CN=C3N)[C@H](O)[C@@H]1OP(=O)([O-])[O-])[C@@H](O)C(=O)NCCC(=O)NCCS
- NAD(+) (MNXM8; chebi:57540), C21H26N7O14P2, charge -1, SMILES NC(=O)C1=CC=C[N+]([C@@H]2O[C@H](COP(=O)([O-])OP(=O)([O-])OC[C@H]3O[C@@H](N4C=NC5=C4N=CN=C5N)[C@H](O)[C@@H]3O)[C@@H](O)[C@H]2O)=C1
- H2O (WATER; mnx:WATER), H2O, charge 0, SMILES [H]O[H]

The same reaction in each source database:
- BiGG: 10 Acetyl-CoA + 4 Flavin adenine dinucleotide reduced + 9 H+ + 9 Nicotinamide adenine dinucleotide - reduced = 9 Coenzyme A + 4 Flavin adenine dinucleotide oxidized + 9 H2O H2O + 9 Nicotinamide adenine dinucleotide + Timnodonyl coenzyme A
- VMH: 9 Water + 9 Nicotinamide adenine dinucleotide + 9 Coenzyme A + 4 Flavin adenine dinucleotide oxidized + timnodonyl coenzyme A => 9 h + 9 Nicotinamide adenine dinucleotide - reduced + 10 Acetyl-CoA + 4 Flavin adenine dinucleotide reduced

Names: Enoyl Coenzyme A Hydratase

Source identifiers: BiGG HMR_3428, VMH HMR_3428
MetaNetX MNXR158700
